Causal activity model. Organism: Homo sapiens.

1. neuropeptide activity, enabled by NMU [PMID 15331768]
   input: NMUR1 [PMID 15331768]
   occurs in: extracellular region [PMID 15331768]
   part of: phospholipase C-activating G protein-coupled receptor signaling pathway [PMID 15331768]
   directly positively regulates (+) step 2 (NMUR1 G protein-coupled receptor activity) [PMID 15331768]

2. G protein-coupled receptor activity, enabled by NMUR1 [PMID 15331768]
   input: GNAQ [PMID 15331768]
   occurs in: plasma membrane [PMID 15331768]
   part of: phospholipase C-activating G protein-coupled receptor signaling pathway [PMID 15331768]
   directly positively regulates (+) step 3 (GNAQ G protein activity) [PMID 15331768]

3. G protein activity, enabled by GNAQ [PMID 15331768]
   input: PLCD1 [PMID 15331768]
   occurs in: cytoplasmic side of plasma membrane [PMID 18703424]
   part of: phospholipase C-activating G protein-coupled receptor signaling pathway [PMID 15331768]
   directly positively regulates (+) step 4 (PLCD1 phosphatidylinositol-4,5-bisphosphate phospholipase C activity) [PMID 15331768]

4. phosphatidylinositol-4,5-bisphosphate phospholipase C activity, enabled by PLCD1 [PMID 15331768]
   occurs in: cytoplasmic side of plasma membrane [PMID 15331768]
   output: 1D-myo-inositol 1,4,5-trisphosphate(6-) (located in cytosol) [PMID 15331768]
   part of: phospholipase C-activating G protein-coupled receptor signaling pathway [PMID 15331768]

Gene products: GNAQ, NMU, NMUR1, PLCD1

Model: NMUR1-mediated signaling via G-alpha-q (phospholipase c-activating, IP3) following NMU-25 binding (Human).